Hexosamine biosynthesis pathway and cardiac function
Maturation of pluripotent stem cell-derived cardiomyocytes: limitations and challenges from metabolic aspects. Xi Jiang, et al. Stem Cell Res Ther. 2024;15(NA). PMC11462682, F2

A: Hexosamine biosynthesis pathway and cardiac function. In cardiomyocytes, glucose is first converted to glucose-6-phosphate (G-6P) by hexokinase (HK). The glycolytic intermediates go through glycolysis to produce pyruvate and are fed into the mitochondrial tricarboxylic acid (TCA) cycle for glucose oxidation. In addition, glycolytic intermediates can also enter various biosynthesis pathways, such as the hexosamine synthesis pathway (HBP). The end product of this is pathway is uridine diphosphate-GlcNAc (UDP-GlcNAc), which is produced by the activity of L-glutamine-D-fructose-6-phosphate aminotransferase (GFAT). UDP-GlcNAc integrates multiple metabolic pathways to provide a feedback on overall cellular energy levels and the metabolism of fatty acids, glucose, nitrogen, and nucleotides. In addition, UDP-GlcNAc can also be used as a substrate by O-GlcNAc transferase (OGT) to add the sugar moiety into proteins. The sugar moieties are removed by O-GlcNAcase (OGA). Different stresses can increase or decrease O-GlcNAc levels, thereby affecting cardiomyocyte function. Mechanistically, AMP-activated protein kinase (AMPK) and calmodulin-dependent protein kinase II (CaMKII) are known to regulate OGT, and both in turn are regulated by OGT. Moreover, AMPK directly regulates glucose and fatty acid metabolism, and CaMKII is involved in cellular Ca2+ signaling. Therefore, O-GlcNAcylation regulates cardiac function by modulating transcription, metabolism, mitochondrial function, protein quality control, and calcium handling. B: Mechanisms of mitochondria quality control. Mitochondria are double-membraned organelles with cristae formation. Mitochondrial quality control is modulated through biogenesis, and mitochondrial dynamics through fusion, which forms elongated mitochondrial networks, and fission, which creates fragmented mitochondria. Optic atrophy 1 (OPA1) is a mitochondrial fusion protein connecting the inner mitochondrial membranes with a special role in cristae shaping/integrity. The dynamin-related protein-1 (Drp1) executes outer membrane division. Mitochondria can accumulate oxidative damage due to various stresses, resulting in fragmentation. The fission process enables the fragmentation of damaged mitochondria to be degraded via mitophagy. Interestingly, Drp1 can be modified by O-GlcNAc in cardiomyocytes, linking the HBP pathway to mitochondrial quality control

Automatic matches of the figure's words to Homo sapiens gene names (unchecked): OPA1, OGA, OGT
